PRR30 (Homo sapiens): relations recorded in Comparative Toxicogenomics Database

PRR30 is affected by aflatoxin B1 [PMID 30157460]; benzo[a]pyrene [PMID 27901495]; valproic acid [PMID 29154799].